Pathway figure: Age-Dependent Decrease in Hepatic Geranylgeranoic Acid Content in C3H/HeN Mice and Its Oral Supplementation Prevents Spontaneous Hepatoma
Paper: Age-Dependent Decrease in Hepatic Geranylgeranoic Acid Content in C3H/HeN Mice and Its Oral Supplementation Prevents Spontaneous Hepatoma. Yuki Tabata, et al. Metabolites. 2021 Sep;11(9):634. PMC8471303, F1
Candidate Homo sapiens genes, from OCR of the figure and alias matching: KLHL27, MAOB, GGA1
Candidate Mus musculus genes, from OCR of the figure and alias matching: Hc, oh, Ipp, Maob, Gga1

Caption: Metabolic pathway of GGA biosynthesis from HMG-CoA in human hepatoma cells. Hepatic biosynthesis of GGA from MVA was demonstrated in human hepatoma-derived HuH-7 cells by isotopomer spectral analysis [], and hepatic MAOB was shown to be involved in oxidation of GGOH to GGal, a key enzymatic step of GGA biosynthesis []. HMG-CoA: 3-hydroxy-3-methylglutaryl-coenzyme A; MVA: mevalonic acid; IPP: isoprenyl diphosphate; DMAPP: dimethylallyl diphosphate; GPP: geranyl diphosphate; FPP: farnesyl diphosphate; GGPP: geranylgeranyl diphosphate; GGOH: geranylgeraniol; GGal: geranylgeranyl aldehyde; GGA: geranylgeranoic acid; MAOB: monoamine oxidase B.
